TreR regulon
Listeria welshimeri serovar 6b str. SLCC5334, RegPrecise 3

Biological process: Trehalose utilization
Effector: Trehalose-6-phosphate
Regulator family: GntR/Others
Regulator locus tag: lwe1272
Regulog: TreR - Listeriaceae
Regulator type: Transcription factor
Regulation mode: repressor
Size: 2 genes in 1 operons
Method: comparative genomics reconstruction; positions are relative to the first gene's start codon

Regulated operons:
Operon treP-treA
  Site: AACTTGTATATACAAGTT at -36 (score 6.6)
  treP (lwe1274): Trehalose-specific PTS system, EIIABC component (EC 2.7.1.69)
  treA (lwe1273): Trehalose-6-phosphate hydrolase (EC 3.2.1.93)
